desthiobiotin
Mus musculus, Comparative Toxicogenomics Database, MeSH C004749

Effects on cell and tissue processes:
- [Heroin affects biotin metabolic process] which results in decreased abundance of desthiobiotin, in Liver (PMID 36502556)
